Complex: Ubiquitin E3 ligase (BTRC, CUL1, RBX1, SKP1)
Species: Homo sapiens
Database: CORUM
Description: Ubiquitin E3 ligases covalently attach ubiquitin to a lysine residue on a target protein. Polyubiquitination marks proteins for degradation by the proteasome. Human somatic Wee1 (Wee1A) is down-regulated both by protein phosphorylation and degradation. The beta-transducin repeat-containing protein 1/2 (beta-TrCP1/2) F-box protein-containing SKP1/Cul1/F-box protein (SCF) complex (SCF(beta-TrCP1/2)) as an E3 ubiquitin ligase for Wee1A ubiquitination has been identified. Hemagglutinin (HA-)tagged F-box proteins were also found in this study (not further specified).
Functions: mitotic M phase; protein phosphorylation; ubiquitin-dependent protein catabolic process; protein ubiquitination
Cell line: HeLa cells; 293T cells
Purification: coimmunoprecipitation
Reference: PMID 15070733

Subunits (4):
- RBX1 (ring-box 1): E3 ubiquitin-protein ligase RBX1
- SKP1 (S-phase kinase associated protein 1): S-phase kinase-associated protein 1
- CUL1 (cullin 1): Cullin-1
- BTRC (beta-transducin repeat containing E3 ubiquitin protein ligase): F-box/WD repeat-containing protein 1A
